Organism: Christiangramia forsetii (strain DSM 17595 / CGMCC 1.15422 / KT0803) (Gramella forsetii)

Member: Acyl carrier protein, gene acpP (GFO_3382), UniProt A0M6S7
  Location: Cytoplasm
  Function: Carrier of the growing fatty acid chain in fatty acid biosynthesis.
  Evidence for the pathway: by sequence model

Pathway: fatty acid biosynthesis (lipid metabolism) in Christiangramia forsetii (strain DSM 17595 / CGMCC 1.15422 / KT0803) (Gramella forsetii).
